Pathway figure: Gut-Liver Axis in Health and Disease: The Role of Gut Microbiota-Derived Signals in Liver Injury and Regeneration
Paper: The Gut-Liver Axis in Health and Disease: The Role of Gut Microbiota-Derived Signals in Liver Injury and Regeneration. Zhipeng Zheng, et al. Front Immunol. 2021;12:775526. PMC8703161, F4
Candidate Homo sapiens genes, from OCR of the figure and alias matching: BAS, FGF19, CXCL16
Candidate Mus musculus genes, from OCR of the figure and alias matching: Bas, Fgfr4, Cxcl16, ba, ci

Caption: Role of gut microbiota-associated bile acids metabolism in liver injury and regeneration. After a liver injury or partial hepatectomy, bile acids (BAs) absorbed from the intestine suddenly become too high for the remnant liver, leading to secondary liver injury. Excessive BAs binding to hepatic farnesoid X receptor (FXR) inhibits transcription of cytochrome P450 family 7 subfamily A member 1 (CYP7A1), which reduces the production of primary BAs. In addition, activated FXR can promote the secretion of primary BAs into bile canaliculus and upregulate expression of Foxm1b, thus relieving BAs overload and facilitating liver regeneration. Meanwhile, in the small intestine, BAs activate intestinal FXR to secret fibroblast growth factor (FGF) 15/19, which binds to fibroblast growth factor receptor 4 (FGFR4). FGFR4/agonist also induces expression of Foxm1b and improves proliferation. Gut microbiota is responsible for secondary BAs production in the large intestine. Secondary BAs binding to intestinal transforming growth factor 5 (TGR5) elicits secretion of glucagon-like peptide 1 (GLP1), which activates the insulin signaling pathway. Absorbed secondary BAs binding to hepatic TGR5 has an anti-inflammatory effect by suppressing the release of TNF-α from the Kupffer cell. TGR5 activation also promotes BAs secretion by secreting and Cl- from cholangiocyte and increasing transformation of hydrophilic BAs from hydrophobic BAs, which reduce BAs load and BAs toxicity-induced liver injury, promoting liver regeneration. Moreover, primary BAs stimulate and secondary BAs suppress the expression of chemokine (C-X-C motif) ligand 16 (CXCL16) by liver sinusoidal endothelial cells (LSECs). CXCL16 is a chemokine that recruits natural killer T (NKT) cells, which suppress liver tumors.
